p110 isoform-specific inhibition in treating PTEN-deficient tumors.In a given tumor driven by PTEN loss, the p110 isoform dependence may be determined by input signals which are amplified by loss of PTEN
Truncated Title: p110 isoforms in cancer. Shidong Jia, et al. Curr Opin Cell Biol. ;21(2):199-208. PMC3142565, F3

p110 isoform-specific inhibition in treating PTEN-deficient tumors.In a given tumor driven by PTEN loss, the p110 isoform dependence may be determined by input signals which are amplified by loss of PTEN. If these signals arise from a GPCR, then p110β will be the major isoform carrying the load. When the signals activating the PI3K pathway come from coexisting oncogenic components e.g. RTKs, Ras or activating mutants of p110α (*RTKs, *Ras, *p110α), then p110α takes command.
